# Cox5b (cytochrome c oxidase subunit 5B)

Organism: Mus musculus
Source: PhosphoSitePlus regulatory sites

Modified sites with a known effect (1):
- S70 phosphorylation: MLPPKAAsGTKEDPN | domain COX5B | function: enzymatic activity, inhibited | note: S70A mutant showed a reduced loss of activity under hypoxic conditions. | PMID 24130844

Protein type: EC 1.9.3.1; Energy Metabolism - oxidative phosphorylation; Mitochondrial; Oxidoreductase
UniProt: P19536
